Complex: KCNJ11-ABCC8 complex
Species: Mammalia
Database: CORUM
Synonyms: Kir6.2-SUR1 complex
Functions: potassium ion transmembrane transport
Purification: coimmunoprecipitation
Reference: PMID 12941953

Subunits (2):
- ABCC8: ATP-binding cassette sub-family C member 8
- Kcnj11: ATP-sensitive inward rectifier potassium channel 11
